A biochemical reaction

## Equation
Carbamoyl phosphate + N-Acetylornithine <=> Orthophosphate + N-Acetyl-L-citrulline

## Compounds
* Orthophosphate (C00009, H3PO4)
* Carbamoyl phosphate (C00169, CH4NO5P)
* N-Acetylornithine (C00437, C7H14N2O3)
* N-Acetyl-L-citrulline (C15532, C8H15N3O4)

## Substrate-product pairs
* N-Acetylornithine / N-Acetyl-L-citrulline (RC00096)

## Pathways
* Arginine biosynthesis (map00220)
* Metabolic pathways (map01100)
* Biosynthesis of amino acids (map01230)

## Modules
* Arginine biosynthesis, glutamate => acetylcitrulline => arginine (M00845)

Name of this reaction: carbamoyl-phosphate:N2-acetyl-L-ornithine carbamoyltransferase
KEGG reaction R07245

## Enzymes
* N-acetylornithine carbamoyltransferase (EC 2.1.3.9)

## Orthologs
* N-acetylornithine carbamoyltransferase (argF, K09065)

## Cross-references
* RHEA: 18612
